Reaction: UDP (MNXM1102128) + beta-D-glucopyranosyl cis-(+)-abscisate (MNXM2878) = UDP-alpha-D-glucose (MNXM1364019) + 2-cis-(+)-abscisate (MNXM725931)
Mass and charge balanced.
Compounds:
- UDP (MNXM1102128; chebi:58223), C9H11N2O12P2, charge -3, SMILES O=C1C=CN([C@@H]2O[C@H](COP(=O)([O-])OP(=O)([O-])[O-])[C@@H](O)[C@H]2O)C(=O)N1
- beta-D-glucopyranosyl cis-(+)-abscisate (MNXM2878; chebi:22151), C21H30O9, charge 0, SMILES CC1=CC(=O)CC(C)(C)[C@@]1(O)/C=C/C(C)=C\C(=O)O[C@@H]1O[C@H](CO)[C@@H](O)[C@H](O)[C@H]1O
- UDP-alpha-D-glucose (MNXM1364019; chebi:58885), C15H22N2O17P2, charge -2, SMILES O=C1C=CN([C@@H]2O[C@H](COP(=O)([O-])OP(=O)([O-])O[C@H]3O[C@H](CO)[C@@H](O)[C@H](O)[C@H]3O)[C@@H](O)[C@H]2O)C(=O)N1
- 2-cis-(+)-abscisate (MNXM725931; chebi:37569), C15H19O4, charge -1, SMILES CC1=CC(=O)CC(C)(C)[C@@]1(O)/C=C/C(C)=C\C(=O)[O-]

The same reaction in each source database:
- KEGG: Abscisate + UDP-glucose <=> Abscisic acid glucose ester + UDP
- MetaCyc: UDP-alpha-D-glucose + 2-cis-abscisate => beta-D-glucopyranosyl abscisate + UDP
- Rhea: 2-cis-(+)-abscisate + UDP-alpha-D-glucose = beta-D-glucopyranosyl cis-(+)-abscisate + UDP
- ModelSEED: UDP-glucose + H+ + (-)-ABA = UDP + Abscisic acid glucose ester
- ModelSEED: H+ + (-)-ABA + UDP-GLUCOSE = UDP + Abscisic acid glucose ester

Names: UDP-D-glucose:abscisate beta-D-glucosyltransferase; ABA-GTase; ABA-glucosyltransferase; AOG; R07575; abscisate beta-glucosyltransferase; RXN-8155.c
EC numbers: 2.4.1.263 (abscisate beta-glucosyltransferase)
Source identifiers: KEGG R07575, MetaCyc RXN-8155, Rhea 31031, ModelSEED rxn07406, ModelSEED rxn24655
MetaNetX MNXR152476
